Nucleoli;Nucleoplasm
Organism: Homo sapiens
Source: HPA subcellular, additional location

Members (39):
1. ABCB8, ACADVL, AIRIM, BCKDHB, C19orf67, C9orf85, CAMLG, CBY1, DOC2A, DOHH, FBXL2, FPR1, GAS2, GPRC5B, LCA5, LETMD1, LYAR, MAP1S, MBIP, MEAK7, MKS1, NAP1L3, NDP, PIM1, PKMYT1, RARS1, RELT, RHEBL1, RHOJ, S100A13, SAPCD2, SCN5A, SPOCD1, SUMO1, TNFRSF11B, UBXN8, UPF3B, VASN, ZNF461